Atp5f1a (MGI:MGI:88115)
GO-CAM causal activity model. Organism: Mus musculus.

Annotated activities:
- Atp5f1a has ATP binding [mutant phenotype: PMID 7916601]
- Atp5f1a acts causally upstream of or within embryo development [mutant phenotype: PMID 17387143]
- Atp5f1a acts causally upstream of or within lipid metabolic process [mutant phenotype: PMID 17612527]
- Atp5f1a has protein binding; input Ypel4 [physical interaction: PMID 34354145]
- Atp5f1a has proton-transporting ATP synthase activity, rotational mechanism [mutant phenotype: PMID 17612527]
Other statements:
- Atp5f1a (located in mitochondrial inner membrane) [high throughput direct assay: PMID 12865426]
- Atp5f1a (located in mitochondrion (part of brain)) [high throughput direct assay: PMID 14651853]
- Atp5f1a (located in mitochondrion (part of heart)) [high throughput direct assay: PMID 14651853]
- Atp5f1a (located in mitochondrion (part of liver)) [high throughput direct assay: PMID 14651853]
- Atp5f1a (located in mitochondrion (part of metanephros)) [high throughput direct assay: PMID 14651853]
- Atp5f1a (located in mitochondrion) [direct assay: PMID 19808025]